norverapamil
Homo sapiens, Comparative Toxicogenomics Database, MeSH C016904

Norverapamil results in decreased activity of protein:
- CYP3A5 (PMID 15689501)
